Citalopram hydrobromide (USP)
KEGG drug D00822
Also called: Celexa (TN)

Properties:
* Formula: C20H21FN2O. HBr
* Exact mass: 404.0900
* Mol weight: 405.30

Efficacy:
* Antidepressant, Selective serotonin reuptake inhibitor (SSRI)

Diseases:
* Major depressive disorder

Targets:
* SLC6A4 (HTT)

Pathways of the targets:
* Serotonergic synapse (hsa04726)

Metabolism:
* Enzyme: CYP3A4, CYP2D6
* Transporter: ABCB1

Interactions:
* CYP inhibition: CYP2C19

Class:
* Neuropsychiatric agent
* DG01659  Selective serotonin reuptake inhibitor (SSRI)
* Metabolizing enzyme substrate
* DG01644  CYP2D6 substrate
* DG01633  CYP3A/CYP3A4 substrate
* DG02913  CYP3A4 substrate
* Metabolizing enzyme inhibitor
* DG01933  CYP2C19 inhibitor
* Transporter substrate
* DG01665  ABCB1 substrate

Products:
* CITALOPRAM (A-S Medication Solutions), CITALOPRAM (A-S Medication Solutions), CITALOPRAM (A-S Medication Solutions), CITALOPRAM (A-S Medication Solutions), CITALOPRAM (A-S Medication Solutions), CITALOPRAM (A-S Medication Solutions), CITALOPRAM (A-S Medication Solutions), CITALOPRAM (Advanced Rx of Tennessee), CITALOPRAM (Amneal Pharmaceuticals LLC), CITALOPRAM (Aphena Pharma Solutions - Tennessee), CITALOPRAM (Aphena Pharma Solutions - Tennessee), CITALOPRAM (Aphena Pharma Solutions - Tennessee), CITALOPRAM (Aphena Pharma Solutions - Tennessee), CITALOPRAM (Aurobindo Pharma Limited), CITALOPRAM (Bryant Ranch Prepack), CITALOPRAM (Bryant Ranch Prepack), CITALOPRAM (Bryant Ranch Prepack), CITALOPRAM (Cardinal Health 107), CITALOPRAM (Chartwell RX), CITALOPRAM (Cipla USA), CITALOPRAM (Epic Pharma), CITALOPRAM (Golden State Medical Supply), CITALOPRAM (Hikma Pharmaceuticals USA), CITALOPRAM (Major Pharmaceuticals), CITALOPRAM (Mylan Pharmaceuticals), CITALOPRAM (NCS HealthCare of KY), CITALOPRAM (Northwind Pharmaceuticals), CITALOPRAM (Northwind Pharmaceuticals), CITALOPRAM (Northwind Pharmaceuticals), CITALOPRAM (Northwind Pharmaceuticals), CITALOPRAM (Northwind Pharmaceuticals), CITALOPRAM (NuCare Pharmaceuticals), CITALOPRAM (NuCare Pharmaceuticals), CITALOPRAM (PD-Rx Pharmaceuticals), CITALOPRAM (PD-Rx Pharmaceuticals), CITALOPRAM (PD-Rx Pharmaceuticals), CITALOPRAM (PD-Rx Pharmaceuticals), CITALOPRAM (PD-Rx Pharmaceuticals), CITALOPRAM (Proficient Rx LP), CITALOPRAM (Proficient Rx LP), CITALOPRAM (QPharma), CITALOPRAM (QPharma), CITALOPRAM (QUALLENT PHARMACEUTICALS HEALTH LLC), CITALOPRAM (REMEDYREPACK), CITALOPRAM (REMEDYREPACK), CITALOPRAM (REMEDYREPACK), CITALOPRAM (REMEDYREPACK), CITALOPRAM (REMEDYREPACK), CITALOPRAM (REMEDYREPACK), CITALOPRAM (REMEDYREPACK), CITALOPRAM (REMEDYREPACK), CITALOPRAM (REMEDYREPACK), CITALOPRAM (REMEDYREPACK), CITALOPRAM (Torrent Pharmaceuticals Limited), CITALOPRAM HYDROBROMIDE (A-S Medication Solutions), CITALOPRAM HYDROBROMIDE (A-S Medication Solutions), CITALOPRAM HYDROBROMIDE (A-S Medication Solutions), CITALOPRAM HYDROBROMIDE (ATLANTIC BIOLOGICALS CORP.), CITALOPRAM HYDROBROMIDE (Advanced Rx Pharmacy of Tennessee), CITALOPRAM HYDROBROMIDE (Aphena Pharma Solutions - Tennessee), CITALOPRAM HYDROBROMIDE (Aphena Pharma Solutions - Tennessee), CITALOPRAM HYDROBROMIDE (Aurobindo Pharma Limited), CITALOPRAM HYDROBROMIDE (Bryant Ranch Prepack), CITALOPRAM HYDROBROMIDE (Bryant Ranch Prepack), CITALOPRAM HYDROBROMIDE (Bryant Ranch Prepack), CITALOPRAM HYDROBROMIDE (Camber Pharmaceuticals), CITALOPRAM HYDROBROMIDE (Exelan Pharmaceuticals), CITALOPRAM HYDROBROMIDE (Glenmark Therapeutics), CITALOPRAM HYDROBROMIDE (Legacy Pharmaceutical Packaging), CITALOPRAM HYDROBROMIDE (Northwind Pharmaceuticals), CITALOPRAM HYDROBROMIDE (Northwind Pharmaceuticals), CITALOPRAM HYDROBROMIDE (NuCare Pharmaceuticals), CITALOPRAM HYDROBROMIDE (NuCare Pharmaceuticals), CITALOPRAM HYDROBROMIDE (NuCare Pharmaceuticals), CITALOPRAM HYDROBROMIDE (NuCare Pharmaceuticals), CITALOPRAM HYDROBROMIDE (NuCare Pharmaceuticals), CITALOPRAM HYDROBROMIDE (NuCare Pharmaceuticals), CITALOPRAM HYDROBROMIDE (Preferred Pharmaceuticals), CITALOPRAM HYDROBROMIDE (Preferred Pharmaceuticals), CITALOPRAM HYDROBROMIDE (Proficient Rx LP), CITALOPRAM HYDROBROMIDE (Proficient Rx LP), CITALOPRAM HYDROBROMIDE (Quality Care Products), CITALOPRAM HYDROBROMIDE (Quality Care Products), CITALOPRAM HYDROBROMIDE (Quality Care Products), CITALOPRAM HYDROBROMIDE (St Marys Medical Park Pharmacy), CITALOPRAM HYDROBROMIDE (St Marys Medical Park Pharmacy), CITALOPRAM HYDROBROMIDE (Sun Pharmaceutical Industries)

Classification:
* Anatomical Therapeutic Chemical (ATC) classification > N NERVOUS SYSTEM > N06 PSYCHOANALEPTICS > N06A ANTIDEPRESSANTS > N06AB Selective serotonin reuptake inhibitors > N06AB04 Citalopram
* USP drug classification > Antidepressants > SSRIs/SNRIs (Selective Serotonin Reuptake Inhibitors/Serotonin and Norepinephrine Reuptake Inhibitors) > Citalopram
* Drug groups > Neuropsychiatric agent > DG01659  Selective serotonin reuptake inhibitor (SSRI) > DG00943  Citalopram
* Drug groups > Metabolizing enzyme substrate > DG01644  CYP2D6 substrate > DG00943  Citalopram
* Drug groups > Metabolizing enzyme substrate > DG01633  CYP3A/CYP3A4 substrate > DG02913  CYP3A4 substrate > DG00943  Citalopram
* Drug groups > Metabolizing enzyme inhibitor > DG01933  CYP2C19 inhibitor > DG00943  Citalopram
* Drug groups > Transporter substrate > DG01665  ABCB1 substrate > DG00943  Citalopram
* Drug classes > Neuropsychiatric agent > DG01659  Selective serotonin reuptake inhibitor (SSRI)
* Target-based classification of drugs > Transporters > Solute carrier family > SLC6 > SLC6A4 (HTT)
* Drug metabolizing enzymes and transporters [br08309.html] > Drug metabolizing enzymes
* Drug metabolizing enzymes and transporters [br08309.html] > Drug transporters
* Pharmacogenomic biomarkers [br08341.html] > Polymorphisms and mutations affecting drug response

Comment:
* Citalopram derivative
* ATC code: N06AB04
* Chemical structure group: DG00943
* Product (DG00943): D00822<US>

Cross-references:
* CAS: 59729-32-7
* PubChem: 7847887
* ChEBI: 3724
* LigandBox: D00822
* NIKKAJI: J300.631J
